MNXR169195: reaction in the MetaNetX namespace

Reaction: UDP (MNXM1102128) + a D-galactosylceramide (MNXM1364158) + H(+) (MNXM1) = UDP-alpha-D-galactose (MNXM1104754) + an N-acyl-sphingoid base (MNXM1364139)
Mass and charge balanced.

The same reaction in each source database:
- Rhea 48344: an N-acyl-sphingoid base + UDP-alpha-D-galactose = a beta-D-Gal-(1<->1')-ceramide + UDP + H(+)
